KRT15 negative regulation of Hippo signaling via YAP1_OFF state_Human
Organism: Homo sapiens
Type: Gene Ontology causal activity model

Steps, upstream to downstream:
1. structural constituent of cytoskeleton, enabled by KRT15 [sequence similarity: GO_REF:0000024]
   occurs in: keratin filament (part of keratinocyte progenitor cell) [PMID 41511042]
   part of: negative regulation of epithelial cell differentiation [PMID 41511042]
   indirectly negatively regulates (-) step 2 (SFN protein sequestering activity)

2. protein sequestering activity, enabled by SFN [sequence similarity: GO_REF:0000024]
   input: YAP1 [GO_REF:0000024]
   occurs in: cytoplasm [PMID 24124604]
   part of: positive regulation of hippo signaling (part of keratinocyte differentiation) [GO_REF:0000024]
   directly negatively regulates (-) step 3 (YAP1 transcription coactivator activity)

3. transcription coactivator activity, enabled by YAP1 [direct assay: PMID 16772533]
   occurs in: nucleus [PMID 35429439]
   part of: positive regulation of keratinocyte proliferation (part of negative regulation of hippo signaling) [GO_REF:0000024]

Gene products: KRT15, SFN, YAP1